Reaction: NADP+ + 2-Hydroxy-2-hydropyrone-4,6-dicarboxylate <-> H+ + NADPH + 2-Pyrone-4,6-dicarboxylate (SABIO-RK)